Secondary metabolite biosynthesis in Cerrena unicolor (Canker rot fungus) (Daedalea unicolor)

Class: Secondary metabolite biosynthesis

Member: Methyltransferase/ribosomally synthesized type I borosin cyclic peptide precursor ceuMA2, UniProt P9WEN3, EC 2.1.1.-
  Function: Fusion protein of the methyltransferase ceuM2 and a type I borosin core peptide; part of the gene cluster that mediates the biosynthesis of a type I borosin, a highly methylated cyclic peptide with potent biological activities (PubMed:31117659). Type I borosins derive from the C-terminus of the fusion protein, and it is the same protein that methylates its own C-terminus using S-adenosyl methionine (SAM) (PubMed:31117659). The C-terminus is subsequently cleaved off and macrocyclized by a prolyloligopeptidase to give the final product (By similarity).
  Evidence for the pathway: curator inference (PMID:31117659)
